A compound

Properties:
  Formula: C9H21N2O3
  Exact mass: 205.1552
  Mol weight: 205.27

Reactions:
  4-Trimethylammoniobutanal + Glycine <=> this compound (R03284, EC 4.1.2.-)
  N6,N6,N6-Trimethyl-L-lysine + 2-Oxoglutarate + Oxygen <=> this compound + Succinate + CO2 (R03451, EC 1.14.11.8)

Pathways:
  Lysine degradation (map00310)
  Metabolic pathways (map01100)

Name of this compound: (3S)-3-Hydroxy-N6,N6,N6-trimethyl-L-lysine
KEGG compound C01259

Cross-references:
  PubChem: 4478
  ChEBI: 15786
  J-GLOBAL: J2.732.026K
